DNA with lesion (cpd25081) in ModelSEED biochemistry

MetaCyc CPD-8180

Consumed in:
- DNA with lesion <=> DNA without lesion (rxn26022, EC 3.1.25.-)
- DNA with lesion <=> DNA with lesion resolved through Rec-mediated pathway (rxn26023, EC 3.1.-.-)
- H2O + DNA with lesion <=> DNA without lesion (rxn42389, EC 3.1.25.-)